# STAT
Organism: Homo sapiens
Source: Lambert2018, binding domain

Members (7):
- STAT1, STAT2, STAT3, STAT4, STAT5A, STAT5B, STAT6